Phosphatidylinositol-3-kinase/mammalian target of rapamycin (PI3K/mTOR), retrovirus-associated DNA sequences/mitogen activated protein kinase (RAS/MAPK) pathways and c-MYC are master regulators of cell growth and proliferation
The Potential of Targeting Ribosome Biogenesis in High-Grade Serous Ovarian Cancer. Shunfei Yan, et al. Int J Mol Sci. 2017 Jan;18(1):210. PMC5297839, F1

The phosphatidylinositol-3-kinase/mammalian target of rapamycin (PI3K/mTOR), retrovirus-associated DNA sequences/mitogen activated protein kinase (RAS/MAPK) pathways and c-MYC are master regulators of cell growth and proliferation. The PI3K/mTOR and RAS/MAPK signalling, and c-MYC transcription pathways are three major oncogenic drivers of cell growth and proliferation. They form a “super” network to regulate ribosome biogenesis and protein translation. The signalling cascades are predominantly initiated upon growth factor stimulation through receptor tyrosine kinases. Growth factors are represented by the green square and yellow circle. Activation of PI3K leads to induction of downstream effects mediated by the AKT oncoprotein including the activation of mTORC1 and subsequent phosphorylation of its downstream effectors, 4E-BP1 and p70S6K1. Concomitantly, the RAS signalling pathway and the c-MYC transcription factor contribute to the control of ribosome biogenesis via modulating the synthesis of rRNAs by Pol I. Moreover, c-MYC also exerts its positive regulatory effects on Pol II, Pol III, and eIF4E. Together, these three key pathways promote ribosome synthesis and protein synthesis and thus cell growth. (PI3K: phosphatidylinositol-3-kinase; mTORC: mammalian target of rapamycin complex; PTEN: phosphatase and tensin homolog; PIP2: phosphatidylinositol-4,5-bisphosphate; PIP3: phosphatidylinositol-3,4,5-triphosphate; p70S6K1: p70 S6 kinase 1; 4E-BP1: eukaryotic initiation factor 4E-binding protein 1; eIF4E: eukaryotic translation initiation factor 4E; rRNA: ribosomal RNA; Pol I: RNA Polymerase I; Pol II: RNA Polymerase II; Pol III: RNA Polymerase III). The grey arrows denote ongoing transcription.

Candidate Homo sapiens genes, from OCR of the figure and alias matching: PTEN, POLI, EIF4E, RPS6
